Copper (part 4 of 5)
Mus musculus, Comparative Toxicogenomics Database, MeSH D003300

- MT2 affects the reaction [Copper results in increased expression of NSG2 mRNA] (PMID 16629173)
- MT2 affects the reaction [Copper results in increased expression of NUDT9 mRNA] (PMID 16629173)
- MT2 affects the reaction [Copper results in increased expression of PAIP2 mRNA] (PMID 16629173)
- MT2 affects the reaction [Copper results in increased expression of PCID2 mRNA] (PMID 16629173)
- MT2 affects the reaction [Copper results in increased expression of PICALM mRNA] (PMID 16629173)
- MT2 affects the reaction [Copper results in increased expression of PPP2CB mRNA] (PMID 16629173)
- MT2 affects the reaction [Copper results in increased expression of RAP1B mRNA] (PMID 16629173)
- MT2 affects the reaction [Copper results in increased expression of RELL2 mRNA] (PMID 16629173)
- MT2 affects the reaction [Copper results in increased expression of RGS2 mRNA] (PMID 16629173)
- MT2 affects the reaction [Copper results in increased expression of RIT2 mRNA] (PMID 16629173)
- MT2 affects the reaction [Copper results in increased expression of RPL23 mRNA] (PMID 16629173)
- MT2 affects the reaction [Copper results in increased expression of RPP40 mRNA] (PMID 16629173)
- MT2 affects the reaction [Copper results in increased expression of RPS3A mRNA] (PMID 16629173)
- MT2 affects the reaction [Copper results in increased expression of RTN4R mRNA] (PMID 16629173)
- MT2 affects the reaction [Copper results in increased expression of RWDD1 mRNA] (PMID 16629173)
- MT2 affects the reaction [Copper results in increased expression of SECISBP2 mRNA] (PMID 16629173)
- MT2 affects the reaction [Copper results in increased expression of SERINC1 mRNA] (PMID 16629173)
- MT2 affects the reaction [Copper results in increased expression of SIKE1 mRNA] (PMID 16629173)
- MT2 affects the reaction [Copper results in increased expression of SMU1 mRNA] (PMID 16629173)
- MT2 affects the reaction [Copper results in increased expression of SPP1 mRNA] (PMID 16629173)
- MT2 affects the reaction [Copper results in increased expression of SPTBN1 mRNA] (PMID 16629173)
- MT2 affects the reaction [Copper results in increased expression of SPTBN2 mRNA] (PMID 16629173)
- MT2 affects the reaction [Copper results in increased expression of SUMO1 mRNA] (PMID 16629173)
- MT2 affects the reaction [Copper results in increased expression of TAX1BP1 mRNA] (PMID 16629173)
- MT2 affects the reaction [Copper results in increased expression of TBL3 mRNA] (PMID 16629173)
- MT2 affects the reaction [Copper results in increased expression of TCF4 mRNA] (PMID 16629173)
- MT2 affects the reaction [Copper results in increased expression of TLCD3A mRNA] (PMID 16629173)
- MT2 affects the reaction [Copper results in increased expression of TSC22D1 mRNA] (PMID 16629173)
- MT2 affects the reaction [Copper results in increased expression of UBE2L3 mRNA] (PMID 16629173)
- MT2 affects the reaction [Copper results in increased expression of ZC3H11A mRNA] (PMID 16629173)
- MT2 affects the susceptibility to Copper (PMID 16629173)
- [MT2 protein affects the susceptibility to 3,4,5,3',4'-pentachlorobiphenyl] which results in decreased abundance of Copper (PMID 26770886)
- NFE2L2 gene results in decreased susceptibility to Copper (PMID 24462598)
- [Disulfiram binds to Copper] which results in increased expression of NFKBIA protein (PMID 24690739)
- [Disulfiram binds to Copper] which results in increased expression of NFKBIB protein (PMID 24690739)
- [Aluminum co-treated with Copper] inhibits the reaction [lipopolysaccharide, Escherichia coli O111 B4 results in increased expression of NOS2 mRNA] (PMID 23690655)
- NPC1 affects the abundance of Copper (PMID 22216111)
- NPC1 gene mutant form results in increased abundance of Copper (PMID 24901380)
- NPC1 protein affects the abundance of Copper (PMID 22526561)
- benzyloxycarbonylleucyl-leucyl-leucine aldehyde inhibits the reaction [Cycloheximide promotes the reaction [Copper results in decreased expression of NQO1 mRNA]] (PMID 16243960)
- Buthionine Sulfoximine promotes the reaction [Copper results in increased expression of NQO1 mRNA] (PMID 18752316)
- Buthionine Sulfoximine promotes the reaction [Copper results in increased expression of NQO1 protein] (PMID 18752316)
- Copper inhibits the reaction [Tetrachlorodibenzodioxin results in increased activity of NQO1 protein] (PMID 16243960)
- Copper inhibits the reaction [Tetrachlorodibenzodioxin results in increased expression of NQO1 mRNA] (PMID 16243960)
- Cycloheximide promotes the reaction [Copper results in decreased expression of NQO1 mRNA] (PMID 16243960)
- pyrazolanthrone inhibits the reaction [Copper results in increased expression of NQO1 mRNA] (PMID 18752316)
- pyrazolanthrone inhibits the reaction [Copper results in increased expression of NQO1 protein] (PMID 18752316)
- SB 203580 promotes the reaction [Copper results in increased expression of NQO1 mRNA] (PMID 18752316)
- Tetradecanoylphorbol Acetate inhibits the reaction [Copper results in increased expression of NQO1 mRNA] (PMID 18752316)
- Tetradecanoylphorbol Acetate inhibits the reaction [Copper results in increased expression of NQO1 protein] (PMID 18752316)
- U 0126 promotes the reaction [Copper results in increased expression of NQO1 mRNA] (PMID 18752316)
- NRF1 gene results in decreased susceptibility to Copper (PMID 24462598)
- Copper deficiency results in increased cleavage of and results in increased secretion of PAM protein (PMID 19815072)
- PAM protein affects the abundance of Copper (PMID 19815072)
- PAM protein affects the susceptibility to Copper (PMID 19815072)
- [Disulfiram binds to Copper] which results in increased cleavage of PARP1 protein (PMID 24690739)
- [Disulfiram binds to Copper] which results in increased expression of PDPN protein (PMID 24690739)
- Trientine inhibits the reaction [Copper results in decreased secretion of PPIA protein] (PMID 19635393)
- PRND protein binds to Copper (PMID 12482851)
- [Copper co-treated with Filipin] results in increased cleavage of PRNP protein (PMID 19597535)
- Edetic Acid inhibits the reaction [[Hydrogen Peroxide co-treated with Copper] results in increased cleavage of PRNP protein] (PMID 16595185)
- [Hydrogen Peroxide co-treated with Copper] results in increased cleavage of PRNP protein (PMID 16595185)
- [[Hydrogen Peroxide co-treated with Copper] results in increased cleavage of PRNP protein] promotes the reaction [PRNP protein binds to PRNP protein] (PMID 16595185)
- PRNP protein binds to Copper (PMID 12500977, 16595185, 16787422)
- [[PRNP protein binds to Copper] which co-treated with Hydrogen Peroxide] promotes the reaction [PRNP protein binds to PRNP protein] (PMID 16595185)
- [[PRNP protein binds to Copper] which co-treated with Hydrogen Peroxide] results in increased cleavage of PRNP protein (PMID 16595185)
- [[PRNP protein binds to Copper] which co-treated with Hydrogen Peroxide] results in increased cleavage of [PRNP protein binds to PRNP protein] (PMID 16595185)
- PRNP protein results in decreased susceptibility to Copper (PMID 12500977, 16787422)
- PSEN1 protein results in increased uptake of Copper (PMID 21239495)
- [Aluminum co-treated with Copper] inhibits the reaction [lipopolysaccharide, Escherichia coli O111 B4 results in increased expression of PTGS2 mRNA] (PMID 23690655)
- [Aluminum co-treated with Copper] inhibits the reaction [lipopolysaccharide, Escherichia coli O111 B4 affects the localization of RELA protein] (PMID 23690655)
- [Copper co-treated with Lead co-treated with Cadmium co-treated with Zinc co-treated with Mercury co-treated with Chromium co-treated with Manganese co-treated with Nickel] results in increased expression of RELA protein (PMID 28035397)
- [manganese chloride results in increased expression of SLC11A1 mRNA] which results in increased uptake of Copper (PMID 22465424)
- SLC11A1 protein affects the reaction [manganese chloride results in increased uptake of Copper] (PMID 22465424)
- SLC11A2 mRNA alternative form results in increased uptake of Copper (PMID 24327293)
- SLC11A2 protein affects the reaction [manganese chloride results in increased uptake of Copper] (PMID 22465424)
- Copper inhibits the reaction [[SLC31A1 gene mutant form affects the abundance of Copper] which results in decreased activity of SOD1 protein] (PMID 12177073)
- Copper inhibits the reaction [[SLC31A1 gene mutant form affects the abundance of Copper] which results in decreased activity of TYR protein] (PMID 12177073)
- [cupric chloride results in increased abundance of Copper] which results in decreased expression of SLC31A1 protein (PMID 40010429)
- [[lead acetate results in increased abundance of Lead] co-treated with [cupric chloride results in increased abundance of Copper]] results in increased expression of SLC31A1 protein (PMID 40010429)
- [Oxygen deficiency results in increased expression of SLC31A1 protein] which results in increased uptake of Copper (PMID 19351718)
- SLC31A1 gene mutant form affects the abundance of Copper (PMID 12177073)
- [SLC31A1 gene mutant form affects the abundance of Copper] which results in decreased activity of SOD1 protein (PMID 12177073)
- [SLC31A1 gene mutant form affects the abundance of Copper] which results in decreased activity of TYR protein (PMID 12177073)
- SLC31A1 protein affects the transport of Copper (PMID 17268249)
- SLC31A1 protein modified form results in decreased abundance of Copper (PMID 24167251)
- SLC31A1 protein results in increased abundance of Copper (PMID 24522273)
- SLC31A1 protein results in increased uptake of and results in increased abundance of Copper (PMID 24167251)
- SLC31A1 protein results in increased uptake of Copper (PMID 11391004, 12177073, 16847145)
- SLC31A2 protein inhibits the reaction [SLC31A1 protein results in increased uptake of and results in increased abundance of Copper] (PMID 24167251)
- [SLC31A2 protein results in increased expression of SLC31A1 protein modified form] which results in decreased abundance of Copper (PMID 24167251)
- SLC31A2 protein affects the abundance of Copper (PMID 20930109)
- SLC31A2 protein affects the uptake of Copper (PMID 19509135)
- SLC31A2 protein results in decreased uptake of and results in decreased abundance of Copper (PMID 24167251)
- Copper inhibits the reaction [SLC39A8 protein results in increased uptake of Zinc] (PMID 27956349)
- [Copper Sulfate results in increased abundance of Copper] which results in increased expression of SNCA protein (PMID 36775208)
- Acetylcysteine inhibits the reaction [[cupric chloride results in increased abundance of Copper] inhibits the reaction [[lead acetate results in increased abundance of Lead] which results in increased activity of SOD1 protein]] (PMID 40010429)
- Acetylcysteine inhibits the reaction [[lead acetate results in increased abundance of Lead] inhibits the reaction [[cupric chloride results in increased abundance of Copper] which results in increased activity of SOD1 protein]] (PMID 40010429)
- Copper binds to and results in increased activity of SOD1 protein (PMID 12815046)
- Copper promotes the reaction [lactacystin affects the localization of SOD1 protein mutant form] (PMID 15034941)
- [cupric chloride results in increased abundance of Copper] inhibits the reaction [[lead acetate results in increased abundance of Lead] which results in increased activity of SOD1 protein] (PMID 40010429)
- [cupric chloride results in increased abundance of Copper] which results in increased activity of SOD1 protein (PMID 40010429)
- [lead acetate results in increased abundance of Lead] inhibits the reaction [[cupric chloride results in increased abundance of Copper] which results in increased activity of SOD1 protein] (PMID 40010429)
- mitoquinone inhibits the reaction [[cupric chloride results in increased abundance of Copper] inhibits the reaction [[lead acetate results in increased abundance of Lead] which results in increased activity of SOD1 protein]] (PMID 40010429)
- mitoquinone inhibits the reaction [[lead acetate results in increased abundance of Lead] inhibits the reaction [[cupric chloride results in increased abundance of Copper] which results in increased activity of SOD1 protein]] (PMID 40010429)
- tetrathiomolybdate inhibits the reaction [[cupric chloride results in increased abundance of Copper] inhibits the reaction [[lead acetate results in increased abundance of Lead] which results in increased activity of SOD1 protein]] (PMID 40010429)
- tetrathiomolybdate inhibits the reaction [[lead acetate results in increased abundance of Lead] inhibits the reaction [[cupric chloride results in increased abundance of Copper] which results in increased activity of SOD1 protein]] (PMID 40010429)
- Acetylcysteine inhibits the reaction [[cupric chloride results in increased abundance of Copper] inhibits the reaction [[lead acetate results in increased abundance of Lead] which results in increased activity of SOD2 protein]] (PMID 40010429)
- Acetylcysteine inhibits the reaction [[lead acetate results in increased abundance of Lead] inhibits the reaction [[cupric chloride results in increased abundance of Copper] which results in increased activity of SOD2 protein]] (PMID 40010429)
- [cupric chloride results in increased abundance of Copper] inhibits the reaction [[lead acetate results in increased abundance of Lead] which results in increased activity of SOD2 protein] (PMID 40010429)
- [cupric chloride results in increased abundance of Copper] which results in increased activity of SOD2 protein (PMID 40010429)
- [lead acetate results in increased abundance of Lead] inhibits the reaction [[cupric chloride results in increased abundance of Copper] which results in increased activity of SOD2 protein] (PMID 40010429)
- mitoquinone inhibits the reaction [[cupric chloride results in increased abundance of Copper] inhibits the reaction [[lead acetate results in increased abundance of Lead] which results in increased activity of SOD2 protein]] (PMID 40010429)
- mitoquinone inhibits the reaction [[lead acetate results in increased abundance of Lead] inhibits the reaction [[cupric chloride results in increased abundance of Copper] which results in increased activity of SOD2 protein]] (PMID 40010429)
- tetrathiomolybdate inhibits the reaction [[cupric chloride results in increased abundance of Copper] inhibits the reaction [[lead acetate results in increased abundance of Lead] which results in increased activity of SOD2 protein]] (PMID 40010429)
- tetrathiomolybdate inhibits the reaction [[lead acetate results in increased abundance of Lead] inhibits the reaction [[cupric chloride results in increased abundance of Copper] which results in increased activity of SOD2 protein]] (PMID 40010429)
- Copper inhibits the reaction [Streptozocin results in decreased activity of SOD3 protein] (PMID 23884884)
- SOD3 protein inhibits the reaction [[Copper co-treated with Hydrogen Peroxide] results in increased degradation of Hyaluronic Acid] (PMID 18165226)
- [Copper Sulfate results in increased abundance of Copper] which results in increased expression of SQSTM1 mRNA (PMID 31491480)
- [Copper Sulfate results in increased abundance of Copper] which results in increased expression of SQSTM1 protein (PMID 31491480)
- STEAP2 protein results in increased reduction of Copper (PMID 16609065)
- STEAP2 protein results in increased uptake of Copper (PMID 16609065)
- STEAP3 protein results in increased reduction of Copper (PMID 16609065)
- STEAP3 protein results in increased uptake of Copper (PMID 16609065)
- STEAP4 protein results in increased reduction of Copper (PMID 16609065)
- STEAP4 protein results in increased uptake of Copper (PMID 16609065)
- [Disulfiram binds to Copper] which results in increased expression of SULF1 protein (PMID 24690739)
- [Copper Sulfate results in increased abundance of Copper] which results in decreased expression of TH protein (PMID 36775208)
- (4-(((2-(3-fluoro-4-(trifluoromethyl)phenyl)-4-methyl-1,3-thiazol-5-yl)methyl)sulfanyl)-2-methylphenoxy)acetic acid inhibits the reaction [Copper results in increased expression of TNF mRNA] (PMID 21765606)
- [Aluminum co-treated with Copper] inhibits the reaction [lipopolysaccharide, Escherichia coli O111 B4 results in increased expression of TNF mRNA] (PMID 23690655)
- GSK0660 promotes the reaction [Copper results in increased expression of TNF mRNA] (PMID 21765606)
- [Disulfiram binds to Copper] which results in increased expression of TNIP1 protein (PMID 24690739)
- TRPM5 protein affects the susceptibility to Copper (PMID 19244541)
- TRPV1 protein affects the susceptibility to Copper (PMID 19244541)
- [cupric chloride results in increased abundance of Copper] inhibits the reaction [Hydrocortisone results in increased expression of TSC22D3 mRNA] (PMID 29957541)
- TYR protein binds to Copper (PMID 11781109)
- [Disulfiram binds to Copper] which results in increased cleavage of VIM protein (PMID 24690739)

Effects on cell and tissue processes:
- [Copper Sulfate results in increased abundance of Copper] which affects adult walking behavior (PMID 36775208)
- Acetylcysteine inhibits the reaction [[cupric chloride results in increased abundance of Copper] promotes the reaction [[lead acetate results in increased abundance of Lead] which results in increased apoptotic process]], in Neurons, Cell Line, Transformed (PMID 40010429)
- [Copper co-treated with Lead co-treated with Cadmium co-treated with Zinc co-treated with Mercury co-treated with Chromium co-treated with Manganese co-treated with Nickel] results in increased apoptotic process, in Epidermis, Cell Line (PMID 28035397)
- Copper results in increased apoptotic process, in Hippocampus, Neurons (PMID 25159668)
- [Copper Sulfate results in increased abundance of Copper] which results in increased apoptotic process, in Testis, Germ Cells, Cell Line, Transformed (PMID 31491480)
- [cupric chloride results in increased abundance of Copper] promotes the reaction [[lead acetate results in increased abundance of Lead] which results in increased apoptotic process], in Neurons, Cell Line, Transformed (PMID 40010429)
- mitoquinone inhibits the reaction [[cupric chloride results in increased abundance of Copper] promotes the reaction [[lead acetate results in increased abundance of Lead] which results in increased apoptotic process]], in Neurons, Cell Line, Transformed (PMID 40010429)
- tetrathiomolybdate inhibits the reaction [[cupric chloride results in increased abundance of Copper] promotes the reaction [[lead acetate results in increased abundance of Lead] which results in increased apoptotic process]], in Neurons, Cell Line, Transformed (PMID 40010429)
- [Copper Sulfate results in increased abundance of Copper] which results in decreased ATP biosynthetic process, in Testis, Germ Cells, Cell Line, Transformed (PMID 31491480)
- [Copper Sulfate results in increased abundance of Copper] which results in increased autophagy, in Testis, Germ Cells, Cell Line, Transformed (PMID 31491480)
- Copper inhibits the reaction [tetrathiomolybdate results in decreased cell population proliferation], in Pancreas, Islets of Langerhans, Cell Line, Tumor (PMID 24218578)
- Copper results in increased cell population proliferation, in Pancreas, Islets of Langerhans (PMID 24218578)
- [Copper Sulfate results in increased abundance of Copper] which results in increased cell population proliferation, in Mesencephalon, Astrocytes (PMID 36775208)
- [[Copper Sulfate results in increased abundance of Copper] which results in increased cell population proliferation] which results in increased expression of GFAP protein, in Mesencephalon, Astrocytes (PMID 36775208)
- [Nickel analog co-treated with Copper analog] results in decreased cell population proliferation, in Macrophages, Cell Line (PMID 24977413)
- [Organoselenium Compounds binds to Copper] which results in decreased cell population proliferation, in Fibroblasts, Cell Line, Tumor (PMID 25167922)
- [ATP7A protein results in decreased abundance of Copper] which results in increased cellular copper ion homeostasis, in Macrophages, Peritoneal, Cells, Cultured (PMID 21336677)
- Copper results in decreased cellular copper ion homeostasis, in Cerebral Cortex (PMID 25007851)
- [cupric chloride results in increased abundance of Copper] promotes the reaction [[[lead acetate results in increased abundance of Lead] which affects cellular copper ion homeostasis] which results in increased abundance of Copper], in Neurons, Cell Line, Transformed (PMID 40010429)
- [cupric chloride results in increased abundance of Copper] which affects cellular copper ion homeostasis, in Neurons, Cell Line, Transformed (PMID 40010429)
- [[cupric chloride results in increased abundance of Copper] which affects cellular copper ion homeostasis] which results in increased abundance of Copper, in Neurons, Cell Line, Transformed (PMID 40010429)
- [lead acetate results in increased abundance of Lead] promotes the reaction [[[cupric chloride results in increased abundance of Copper] which affects cellular copper ion homeostasis] which results in increased abundance of Copper], in Neurons, Cell Line, Transformed (PMID 40010429)
- [[lead acetate results in increased abundance of Lead] which affects cellular copper ion homeostasis] which results in increased abundance of Copper, in Neurons, Cell Line, Transformed (PMID 40010429)
- Copper deficiency results in decreased cellular iron ion homeostasis, in Liver (PMID 25247420)
- Copper deficiency results in decreased cellular iron ion homeostasis, in Kidney (PMID 25247420)
- [Copper co-treated with Lead co-treated with Cadmium co-treated with Zinc co-treated with Mercury co-treated with Chromium co-treated with Manganese co-treated with Nickel] results in decreased cellular metabolic process, in Epidermis, Cell Line (PMID 28035397)
- [[lead acetate results in increased abundance of Lead] co-treated with [cupric chloride results in increased abundance of Copper]] results in decreased cellular metabolic process, in Neurons, Cell Line, Transformed (PMID 40010429)
- [Nickel analog co-treated with Copper analog] results in increased cellular response to DNA damage stimulus, in Macrophages, Cell Line (PMID 24977413)
- Copper affects cellular response to stress, in Skin, Cell Line, Tumor (PMID 3093479)
- Copper results in decreased cellular zinc ion homeostasis, in Cerebral Cortex (PMID 25007851)
- 4-(4-chlorophenyl)-3-methylbut-3-en-2-oxime inhibits the reaction [Copper results in increased channel activity], in Lung, Neurons (PMID 20133428)
- Copper results in increased channel activity, in Lung, Neurons (PMID 20133428)
- [ATP7B gene mutant form results in decreased export of Copper] which results in decreased copper ion homeostasis, in Liver (PMID 22802922)
- [[ATP7B gene mutant form results in decreased export of Copper] which results in decreased expression of SLC31A1 protein] which results in increased copper ion homeostasis, in Liver (PMID 22802922)
- [bisphenol A results in decreased copper ion homeostasis] which results in decreased abundance of Copper, in Fetal Blood, Serum (PMID 27690074)
- [[Cadmium Chloride results in increased abundance of Cadmium] which affects copper ion homeostasis] which results in decreased abundance of Copper, in Lung (PMID 37022104)
- [CLN5 protein affects copper ion homeostasis] which results in increased abundance of Copper, in Cerebral Cortex (PMID 24804307)
- [CLN5 protein affects copper ion homeostasis] which results in increased abundance of Copper, in Hippocampus (PMID 24804307)
- [CLN5 protein affects copper ion homeostasis] which results in increased abundance of Copper, in Olfactory Bulb (PMID 24804307)
- [CLN5 protein affects copper ion homeostasis] which results in increased abundance of Copper, in Spinal Cord (PMID 24804307)
- [Ethinyl Estradiol results in decreased copper ion homeostasis] which results in decreased abundance of Copper, in Fetal Blood, Serum (PMID 27690074)
- [octylphenol results in decreased copper ion homeostasis] which results in decreased abundance of Copper, in Fetal Blood, Serum (PMID 27690074)
- Polystyrenes promotes the reaction [[[Cadmium Chloride results in increased abundance of Cadmium] which affects copper ion homeostasis] which results in decreased abundance of Copper], in Lung (PMID 37022104)
- [PPT1 protein affects copper ion homeostasis] which results in increased abundance of Copper, in Hippocampus (PMID 24804307)
- [PPT1 protein affects copper ion homeostasis] which results in increased abundance of Copper, in Cerebral Cortex (PMID 24804307)
- [PPT1 protein affects copper ion homeostasis] which results in increased abundance of Copper, in Cerebellum (PMID 24804307)
- [PPT1 protein affects copper ion homeostasis] which results in increased abundance of Copper, in Olfactory Bulb (PMID 24804307)
- Copper results in increased cytochrome-c oxidase activity, in Pancreas, Islets of Langerhans (PMID 24218578)
- Copper results in increased detection of oxidative stress, in Hippocampus (PMID 25159668)
- Copper deficiency results in decreased endothelial cell activation, in Endothelial Cells (PMID 24013775)
- [Copper Sulfate results in increased abundance of Copper] which results in decreased glutathione biosynthetic process, in Testis, Germ Cells, Cell Line, Transformed (PMID 31491480)
- Clioquinol inhibits the reaction [[Copper co-treated with Cholesterol] affects glutathione metabolic process], in Brain (PMID 25856695)
